Signaling by Calcitonin/CGRP mediated by CALCB/CGRP2 ligand activating CALCRL-RAMP1 receptor complex (Human)
Organism: Homo sapiens
Type: Gene Ontology causal activity model
Gene products: ADCY6, CALCB, CALCRL, GNAS, RAMP1

Activities:
1. hormone activity, enabled by CALCB [PMID 1318039]
   input: CALCRL [PMID 9620797]
   occurs in: extracellular region [PMID 1318039]
   part of: calcitonin gene-related peptide receptor signaling pathway [PMID 9620797]
   directly positively regulates (+) step 3 (CALCRL calcitonin gene-related peptide receptor activity) [PMID 32296767]
2. coreceptor activity, enabled by RAMP1 [PMID 9620797]
   input: CALCRL [PMID 9620797]
   occurs in: plasma membrane [PMID 9620797]
   part of: calcitonin gene-related peptide receptor signaling pathway (transports or maintains localisation of CALCRL) [PMID 9620797]
   directly positively regulates (+) step 3 (CALCRL calcitonin gene-related peptide receptor activity) [PMID 17916776]
3. calcitonin gene-related peptide receptor activity, enabled by CALCRL [PMID 9620797]
   input: GNAS [PMID 9620797]
   occurs in: plasma membrane [PMID 9620797]
   part of: adenylate cyclase-activating G protein-coupled receptor signaling pathway (part of calcitonin gene-related peptide receptor signaling pathway) [PMID 9620797]
   directly positively regulates (+) step 4 (GNAS G protein activity) [PMID 37963465]
4. G protein activity, enabled by GNAS [PMID 17110384]
   occurs in: cytoplasmic side of plasma membrane [PMID 12135370]
   part of: adenylate cyclase-activating G protein-coupled receptor signaling pathway [PMID 17110384]
   directly positively regulates (+) step 5 (ADCY6 adenylate cyclase activity) [PMID 17110384]
5. adenylate cyclase activity, enabled by ADCY6 [PMID 17916776, PMID 23842570]
   output: 3',5'-cyclic AMP [PMID 17916776, PMID 23842570]
   part of: adenylate cyclase-activating G protein-coupled receptor signaling pathway [PMID 17110384]